Ribose-5-phosphate isomerase A (gene RPIA, UniProt C0ME44, HMDBP14161); also called Phosphoriboisomerase A, PRI

Organism: Streptococcus equi subsp. zooepidemicus H70
EC: 5.3.1.6
Specific function: Catalyzes the reversible conversion of ribose-5-phosphate to ribulose 5-phosphate.
Domains: Rib_5-P_isom_A (PF06026)

Associated metabolites
ribose-5-phosphate

Pathways
Biosynthesis of amino acids (map01230); Biosynthesis of secondary metabolites (map01110); Carbon metabolism (map01200); Microbial metabolism in diverse environments (map01120); Pentose phosphate pathway (map00030)

Gene Ontology
Biological process: pentose-phosphate shunt, non-oxidative branch
Molecular function: ribose-5-phosphate isomerase activity

References
PMID 19325880